Mir193b (MGI:MGI:3718458)
GO-CAM causal activity model. Organism: Mus musculus.

Annotated activities:
- Mir193b acts causally upstream of or within sensory perception of sound [PMID 23646144]
- Mir193b acts causally upstream of or within cellular response to leukemia inhibitory factor [PMID 20439489]
- Mir193b acts causally upstream of or within ossification [PMID 25751060]
- Mir193b acts causally upstream of or within hematopoietic stem cell differentiation (occurs in bone marrow) [PMID 20660734]